Ganciclovir
Homo sapiens, Comparative Toxicogenomics Database, MeSH D015774

Ganciclovir results in increased expression of protein:
- MDM2, TP53 (PMID 15592511)

Ganciclovir results in decreased expression of protein:
- BCL2 (PMID 15592511)

Ganciclovir results in increased secretion of protein:
- TNF (PMID 17143539)

Interactions in context:
- Sulfasalazine promotes the reaction [Ganciclovir results in increased secretion of TNF protein] (PMID 17143539)
